Ortholog: PTPN13-like protein, Y-linked
KEGG ortholog K27449
Symbol: PRY

[Functional classification]
  KEGG Orthology (KO) > Brite Hierarchies > Protein families: signaling and cellular processes > Cilium and associated proteins
  Cilium and associated proteins > Motile cilia and associated proteins > Sperm associated proteins

[References]
  Lahn BT and Page DC. Functional coherence of the human Y chromosome. Science 278:675-80 (1997) PMID:9381176
